C1z-C1z:*-*:C1x+C6a+O1a+O2x-C1x+C6a+O1a+O2x
KEGG reaction class RC02659 (atom-type changes at the reaction centre, the different atoms and the matched atoms)

## Substrate-product pairs
- N-Acetyl-alpha-neuraminate / N-Acetyl-beta-neuraminate

## Reactions
- N-Acetyl-alpha-neuraminate <=> N-Acetyl-beta-neuraminate (R09797)
